Autographiviridae exonuclease
KEGG ortholog K27294

Functional classification:
  KEGG Orthology (KO) > Not Included in Pathway or Brite > Unclassified: genetic information processing > Viral proteins
